Left side:
- 2-methoxy-6-(all-trans-hexaprenyl)phenol [2-hexaprenyl-6-methoxyphenol]: CHEBI:1109; formula C37H56O2, charge 0; SMILES COc1cccc(C/C=C(\C)CC/C=C(\C)CC/C=C(\C)CC/C=C(\C)CC/C=C(\C)CCC=C(C)C)c1O
- NADPH [NADPH(4−)]: CHEBI:57783; formula C21H26N7O17P3, charge -4; SMILES NC(=O)C1=CN([C@@H]2O[C@H](COP(=O)([O-])OP(=O)([O-])OC[C@H]3O[C@@H](n4cnc5c(N)ncnc54)[C@H](OP(=O)([O-])[O-])[C@@H]3O)[C@@H](O)[C@H]2O)C=CC1
- O2 [dioxygen]: CHEBI:15379; formula O2, charge 0; SMILES O=O
- H(+) [hydron]: CHEBI:15378; formula H, charge 1; SMILES [H+]
Right side:
- 2-methoxy-6-(all-trans-hexaprenyl)benzene-1,4-diol [all-trans-6-methoxy-2-hexaprenylhydroquinone]: CHEBI:61472; formula C37H56O3, charge 0; SMILES COc1cc(O)cc(C/C=C(\C)CC/C=C(\C)CC/C=C(\C)CC/C=C(\C)CC/C=C(\C)CCC=C(C)C)c1O
- NADP(+) [NADP(3−)]: CHEBI:58349; formula C21H25N7O17P3, charge -3; SMILES NC(=O)c1ccc[n+]([C@@H]2O[C@H](COP(=O)([O-])OP(=O)([O-])OC[C@H]3O[C@@H](n4cnc5c(N)ncnc54)[C@H](OP(=O)([O-])[O-])[C@@H]3O)[C@@H](O)[C@H]2O)c1
- H2O [water]: CHEBI:15377; formula H2O, charge 0; SMILES O
Reaction SMILES (left to right): COC1=CC=CC(C/C=C(\C)CC/C=C(\C)CC/C=C(\C)CC/C=C(\C)CC/C=C(\C)CCC=C(C)C)=C1O.NC(=O)C1=CN([C@@H]2O[C@H](COP(=O)([O-])OP(=O)([O-])OC[C@H]3O[C@@H](N4C=NC5=C4N=CN=C5N)[C@H](OP(=O)([O-])[O-])[C@@H]3O)[C@@H](O)[C@H]2O)C=CC1.O=O.[H+]>>COC1=C(O)C(C/C=C(\C)CC/C=C(\C)CC/C=C(\C)CC/C=C(\C)CC/C=C(\C)CCC=C(C)C)=CC(O)=C1.NC(=O)C1=CC=C[N+]([C@@H]2O[C@H](COP(=O)([O-])OP(=O)([O-])OC[C@H]3O[C@@H](N4C=NC5=C4N=CN=C5N)[C@H](OP(=O)([O-])[O-])[C@@H]3O)[C@@H](O)[C@H]2O)=C1.[H]O[H]
Status: approved, chemically balanced.

These participants make up RHEA:44772: 2-methoxy-6-(all-trans-hexaprenyl)phenol + NADPH + O2 + H(+) = 2-methoxy-6-(all-trans-hexaprenyl)benzene-1,4-diol + NADP(+) + H2O
Cross-references: MetaCyc RXN3O-12
Comment: Enzyme not yet characterized
